protein-histidine tele-kinase
Rhea reaction RHEA:11860

Enzyme classification: EC 2.7.13.2, protein-histidine tele-kinase
Equation: L-histidyl-[protein] + ATP = N(tele)-phospho-L-histidyl-[protein] + ADP + H(+)
Participants:
- L-histidyl-[protein]: GENERIC:9745; reactive part L-histidine residue (CHEBI:29979)
- ATP [ATP(4−)]: CHEBI:30616; formula C10H12N5O13P3, charge -4; SMILES Nc1ncnc2c1ncn2[C@@H]1O[C@H](COP(=O)([O-])OP(=O)([O-])OP(=O)([O-])[O-])[C@@H](O)[C@H]1O
- N(tele)-phospho-L-histidyl-[protein]: GENERIC:10719; reactive part N(tele)-phospho-L-histidine residue (CHEBI:83586)
- ADP [ADP(3−)]: CHEBI:456216; formula C10H12N5O10P2, charge -3; SMILES Nc1ncnc2c1ncn2[C@@H]1O[C@H](COP(=O)([O-])OP(=O)([O-])[O-])[C@@H](O)[C@H]1O
- H(+) [hydron]: CHEBI:15378; formula H, charge 1; SMILES [H+]
Reaction SMILES (left to right): *N[C@@H](CC1=CNC=N1)C(*)=O.NC1=NC=NC2=C1N=CN2[C@@H]1O[C@H](COP(=O)([O-])OP(=O)([O-])OP(=O)([O-])[O-])[C@@H](O)[C@H]1O>>*N[C@@H](CC1=CN(P(=O)([O-])[O-])C=N1)C(*)=O.NC1=NC=NC2=C1N=CN2[C@@H]1O[C@H](COP(=O)([O-])OP(=O)([O-])[O-])[C@@H](O)[C@H]1O.[H+]
Status: approved, chemically balanced.
Gene Ontology function: GO:0008257 protein histidine tele-kinase activity
Cross-references: EcoCyc 2.7.13.2-RXN; MetaCyc 2.7.13.2-RXN; KEGG R02626

Literature: PMID:4066704, PMID:7196259
